Equation: quercetin 3-sulfate + 3'-phosphoadenylyl sulfate = quercetin 3,4'-bissulfate + adenosine 3',5'-bisphosphate + H(+)
Left side:
- quercetin 3-sulfate [quercetin 3-sulfate(2−)]: CHEBI:58254; formula C15H8O10S, charge -2; SMILES O=c1c(OS(=O)(=O)[O-])c(-c2ccc(O)c(O)c2)oc2cc([O-])cc(O)c12
- 3'-phosphoadenylyl sulfate [3'-phosphonato-5'-adenylyl sulfate(4−)]: CHEBI:58339; formula C10H11N5O13P2S, charge -4; SMILES Nc1ncnc2c1ncn2[C@@H]1O[C@H](COP(=O)([O-])OS(=O)(=O)[O-])[C@@H](OP(=O)([O-])[O-])[C@H]1O
Right side:
- quercetin 3,4'-bissulfate [quercetin-7-olate 3,4'-bissulfate(3−)]: CHEBI:58353; formula C15H7O13S2, charge -3; SMILES O=c1c(OS(=O)(=O)[O-])c(-c2ccc(OS(=O)(=O)[O-])c(O)c2)oc2cc([O-])cc(O)c12
- adenosine 3',5'-bisphosphate [adenosine 3',5'-bismonophosphate(4−)]: CHEBI:58343; formula C10H11N5O10P2, charge -4; SMILES Nc1ncnc2c1ncn2[C@@H]1O[C@H](COP(=O)([O-])[O-])[C@@H](OP(=O)([O-])[O-])[C@H]1O
- H(+) [hydron]: CHEBI:15378; formula H, charge 1; SMILES [H+]
Reaction SMILES (left to right): O=C1C2=C(O)C=C([O-])C=C2O/C(C2=CC(O)=C(O)C=C2)=C\1OS(=O)(=O)[O-].NC1=NC=NC2=C1N=CN2[C@@H]1O[C@H](COP(=O)([O-])OS(=O)(=O)[O-])[C@@H](OP(=O)([O-])[O-])[C@H]1O>>O=C1C2=C(O)C=C([O-])C=C2O/C(C2=CC(O)=C(OS(=O)(=O)[O-])C=C2)=C\1OS(=O)(=O)[O-].NC1=NC=NC2=C1N=CN2[C@@H]1O[C@H](COP(=O)([O-])[O-])[C@@H](OP(=O)([O-])[O-])[C@H]1O.[H+]
Status: approved, chemically balanced.

Enzymes curated in Swiss-Prot (1 proteins, 1 organisms):
- Flaveria chlorifolia (Clasping yellowtops): (P52837; experimental; PMID:16666908)

Literature: PMID:16666908

Enzyme classification: EC 2.8.2.27, quercetin-3-sulfate 4'-sulfotransferase
Gene Ontology function: GO:0047366 quercetin-3-sulfate 4'-sulfotransferase activity
Cross-references: MetaCyc 2.8.2.27-RXN; KEGG R02633
Rhea entry RHEA:17205.
